iECB_1328: Aromatic Acid Breakdown
Organism: Escherichia coli B str. REL606
8 reactions and 10 genes.

1. OPET decarboxylase
   5-Carboxy-2-oxohept-3-enedioate => 2-Hydroxyhepta-2-4-dienedioate + CO2  (cytosol)
   Genes: hpaG [ECB_04230]

2. 3 Nitrotyramine oxygen oxidoreductase deaminating  flavin containing   periplasm
   3 Nitrotyramine + H2O + O2 => 4 Hydroxy 3 Nitro Phenylacetaldehyde + Hydrogen peroxide + Ammonium  (periplasm)
   Genes: tynA [ECB_01358]

3. Aldehyde dehydrogenase  4 hydroxyphenylacetaldehyde  NAD, EC 1.2.1.53
   4-Hydroxyphenylacetaldehyde + H2O + NAD+ => 4-Hydroxyphenylacetate + 2 H+ + NADH  (cytosol)
   Genes: feaB [ECB_01357]

4. Aldehyde dehydrogenase  3 4 dihydroxyphenylacetaldehyde  NAD, EC 1.2.1.5, 1.2.1.29, 1.2.1.3
   3,4-Dihydroxyphenylacetaldehyde + H2O + NAD+ => 3-4-Dihydroxyphenylacetate + 2 H+ + NADH  (cytosol)
   Genes: feaB [ECB_01357]

5. Aldehyde dehydrogenase  4 hydroxy 3 nitrophenylacetaldehyde  NAD
   4 Hydroxy 3 Nitro Phenylacetaldehyde + H2O + NAD+ => 4 Hydroxy 3 Nitro Phenylacetic acid + 2 H+ + NADH  (cytosol)
   Genes: feaB [ECB_01357]

6. HPA permease
   3 Hydroxyphenylacetic acid [periplasm] + H+ [periplasm] => 3 Hydroxyphenylacetic acid [cytosol] + H+ [cytosol]
   Genes: hpaX [ECB_04224]

7. HPA monooxygenase, EC 1.14.14.9, 1.14.13.3
   3 Hydroxyphenylacetic acid + H+ + NADH + O2 => 3-4-Dihydroxyphenylacetate + H2O + NAD+  (cytosol)
   Genes: hpaC [ECB_04221] and hpaB [ECB_04222]

8. Phenylacetic acid transport via outer membrane porin
   Phenylacetic acid [extracellular space] <=> Phenylacetic acid [periplasm]
   Genes: phoE [ECB_00238] or ompF [ECB_00933] or ompN [ECB_01348] or ompC [ECB_02142]

Genes: hpaG, tynA, feaB, hpaX, phoE, ompF, ompN, ompC, hpaC, hpaB